Organism: Homo sapiens
Source: miRTarBase
Content: experimentally tested microRNA to target interactions; genes are those of the organism named

Repressed targets with strong evidence (1):
- BAIAP3 (BAI1 associated protein 3): Luciferase reporter assay, Western blotting, Microarray, qRT-PCR; PMID 33561007

Weak evidence from HITS-CLIP, PMID 19536157 (13):
- ING5 (inhibitor of growth family member 5)
- TMCO5A (transmembrane and coiled-coil domains 5A)
- LRRC15 (leucine rich repeat containing 15)
- CES4A (carboxylesterase 4A)
- JMJD4 (jumonji domain containing 4)
- CDIPT (CDP-diacylglycerol--inositol 3-phosphatidyltransferase)
- HRNR (hornerin)
- THOC5 (THO complex subunit 5)
- CCDC59 (coiled-coil domain containing 59)
- ZNF394 (zinc finger protein 394)
- ZNF598 (zinc finger protein 598, E3 ubiquitin ligase)
- MSMO1 (methylsterol monooxygenase 1)
- HEBP2 (heme binding protein 2)

Weak evidence from HITS-CLIP, PMID 23313552 (7):
CDK6 RPL35 ACVR1 PTGFRN POLR1E SLCO3A1 NAA40

Weak evidence from HITS-CLIP, PMID 23824327 (35):
- ATP5F1A (ATP synthase F1 subunit alpha)
- AVL9 (AVL9 cell migration associated)
- CD59 (CD59 molecule (CD59 blood group))
- CPE (carboxypeptidase E)
- CSMD2 (CUB and Sushi multiple domains 2)
- DARS1 (aspartyl-tRNA synthetase 1)
- EMC3 (ER membrane protein complex subunit 3)
- GJD3 (gap junction protein delta 3)
- GSTO2 (glutathione S-transferase omega 2)
- HM13 (histocompatibility minor 13)
- MALL (mal, T cell differentiation protein like)
- MPIG6B (megakaryocyte and platelet inhibitory receptor G6b)
- MRPS15 (mitochondrial ribosomal protein S15)
- MTHFR (methylenetetrahydrofolate reductase)
- NDST1 (N-deacetylase and N-sulfotransferase 1)
- NOL9 (nucleolar protein 9)
- OR7D2 (olfactory receptor family 7 subfamily D member 2)
- PCSK7 (proprotein convertase subtilisin/kexin type 7)
- POLR1B (RNA polymerase I subunit B)
- POU2F3 (POU class 2 homeobox 3)
- PRRG4 (proline rich and Gla domain 4)
- R3HDM2 (R3H domain containing 2)
- RNF157 (ring finger protein 157)
- SH3BP2 (SH3 domain binding protein 2)
- SNIP1 (Smad nuclear interacting protein 1)
- SPTLC3 (serine palmitoyltransferase long chain base subunit 3)
- TMEM120B (transmembrane protein 120B)
- TRIM72 (tripartite motif containing 72)
- TRUB2 (TruB pseudouridine synthase family member 2)
- WDR55 (WD repeat domain 55)
- YTHDC1 (YTH N6-methyladenosine RNA binding protein C1)
- ZBTB7C (zinc finger and BTB domain containing 7C)
- ZKSCAN2 (zinc finger with KRAB and SCAN domains 2)
- ZNF260 (zinc finger protein 260)
- ZNF621 (zinc finger protein 621)

Weak evidence from HITS-CLIP, PMID 27418678 (1):
REEP5

Weak evidence from HITS-CLIP, PMID 28735896 (1):
CPLANE2

Weak evidence from PAR-CLIP, PMID 20371350 (1):
- ZSWIM1 (zinc finger SWIM-type containing 1)

Weak evidence from PAR-CLIP, PMID 22012620 (6):
SPRING1 PNMA5 DNAH3 TMEM105 SENP3 PSAPL1

Weak evidence from PAR-CLIP, PMID 22100165 (3):
ALG8, HSD17B12, ONECUT2

Weak evidence from PAR-CLIP, PMID 22291592 (5):
DNAJC27, IKZF2, TMEM237, GPR180, SHROOM2

Weak evidence from PAR-CLIP, PMID 23592263 (18):
- KLHL25 (kelch like family member 25)
- HDGF (heparin binding growth factor)
- ZBTB7B (zinc finger and BTB domain containing 7B)
- NACC1 (nucleus accumbens associated 1)
- CALM3 (calmodulin 3)
- NUAK2 (NUAK family kinase 2)
- CA6 (carbonic anhydrase 6)
- SLC25A28 (solute carrier family 25 member 28)
- TP53 (tumor protein p53)
- HIRIP3 (HIRA interacting protein 3)
- MKNK2 (MAPK interacting serine/threonine kinase 2)
- KCTD15 (potassium channel tetramerization domain containing 15)
- MXRA8 (matrix remodeling associated 8)
- TAGLN2 (transgelin 2)
- SLC16A1 (solute carrier family 16 member 1)
- SLC38A9 (solute carrier family 38 member 9)
- ZNF460 (zinc finger protein 460)
- NGFR (nerve growth factor receptor)

Weak evidence from PAR-CLIP, PMID 23708386 (6):
ARK2C HOXC8 IGSF3 PPP5D1P SH3PXD2B SLC37A2

Weak evidence from PAR-CLIP, PMID 26701625 (23):
ALKBH1, BCL2L1, CAPS, CBL, CDKN1A, CSTPP1, DIAPH1, EPN2, FBXW8, HSPG2, LDB1, LDLR, LIF, LTBP4, MAP2K7, NR6A1, NUMA1, PLD3, RBM33, RUSF1, SLC25A22, TBL3, TRIM28

Weak evidence from PAR-CLIP, PMID 27292025 (5):
PHETA1, FLCN, LRRC32, NCKAP1, SLC25A25

microRNA: hsa-miR-1972
